Organism: Plasmodium falciparum 3D7
Source: Malaria Parasite Metabolic Pathways (MPMP)

Proteins in the map:
- 1-deoxy-D-xylulose 5-phosphate synthase: PF3D7_1337200
- 1-deoxy-D-xylulose-5-phosphate reductoisomerase: PF3D7_1467300 (1-deoxy-D-xylulose 5-phosphate reductoisomerase)
- 2-C-methyl-D-erythritol 2,4-cyclodiphosphate synthase: PF3D7_0209300 (2C-methyl-D-erythritol 2,4-cyclodiphosphate synthase)
- 2-C-methyl-D-erythritol 4-phosphate cytidylyltransferase: PF3D7_0106900 (2-C-methyl-D-erythritol 4-phosphate cytidylyltransferase, putative)
- 4-(cytidine 5'-diphospho)-2-C-methyl-D-erythritol kinase: PF3D7_0503100 (4-diphosphocytidyl-2-C-methyl-D-erythritol kinase, putative)
- 4-hydroxy-3-methylbut-2-en-1-yl diphosphate synthase (ferredoxin), putative: PF3D7_1022800
- 4-hydroxy-3-methylbut-2-enyl diphosphate reductase: PF3D7_0104400
- Ferredoxine reductase: PF3D7_0623200 (ferredoxin--NADP reductase)
- PEP/Pi translocator: PF3D7_0530200 (phosphoenolpyruvate/phosphate translocator, PPT)
- Pyruvate kinase: PF3D7_1037100 (pyruvate kinase 2, pyrkii)
- Reduced ferredoxin: PF3D7_1318100 (ferredoxin, putative)
- Triose phosphate isomerase: PF3D7_0318800 (triosephosphate isomerase, putative)
- Triose phosphate isomerase: PF3D7_1439900 (triosephosphate isomerase)
- Triose-P/Pi translocator: PF3D7_0508300 (triose phosphate transporter, TPT)

This is the pathway Isoprenoids metabolism

Category: Biochemistry > Lipid metabolism
